Receptor-Like Kinases Sustain Symbiotic Scrutiny
Receptor-Like Kinases Sustain Symbiotic Scrutiny. Chai Hao Chiu, et al. Plant Physiol. 2020 Apr;182(4):1597-1612. PMC7140970, F3

Auto-regulation of nodulation and mycorrhizal symbioses share overlapping signalling pathways.Nod-factors activate a RWP-RK transcriptional regulator LjNIN which positively regulates nodule organogenesis, but also initiates long-distance negative regulation by activating LjCLE-RS transcription. Nitrate sufficiency induces nuclear accumulation of paralogous NLPs LjNRSYM1 and MtNLP4to transcriptionally activate overlapping sets of CLE-RS (red). How AMS activate CLE-RS transcription is currently unknown. In both cases, CLE peptides are transported to the shoot where they activate by direct binding (shown for LjCLE-RS2 to LjHAR1) or via possible co-receptors to activate CLAVATA1-like RLKs (LjHAR1/MtSUNN1/GmNARK/BdFON) MtCORYNE as well as LjCLV2/PsSYM28, which initiate less understood signaling cascades to generate a shoot-to-root signal. LjKLAVIER (KLV) is another LRR-RLK involved. LjHAR1 activation reduces miR2111 levels, allowing TOO MUCH LOVE (TML) in the roots to negatively regulate RNS. LjHAR1 also activates shoot cytokinin production, another shoot-to-root signal. Signals downstream of HAR1/SUNN/NARK/FON to inhibit AMS are unclear, except for its effect on reducing strigolactone (SL) biosynthesis and export in the roots. In parallel, C-terminal encoded peptides (e.g. MtCEP1) also acts systemically on shoot MtCRA2 to positively regulate RNS via an unknown shoot-to-root signal, but this require common symbiosis signaling pathway and ethylene receptor ETHYLENE INSENSITIVE 2. Species prefix as in except: Bd, Brachypodium distachyon.AON, autoregulation of nodulation; AOM, autoregulation of mycorrhizal symbiosis.
